MESP1 (mesoderm posterior bHLH transcription factor 1)
Homo sapiens, CollecTRI2

Regulator class: DNA-binding transcription factor
Content: signed links from curated resources and from text mining of abstracts (ExTRI2); counts in brackets are statements of an increase or a decrease

Activated targets (28):
- CD34 (CD34 molecule): ExTRI2; PMID 30389344
- CTNNB1 (catenin beta 1): ExTRI2; PMID 37271034
- DKK1 (dickkopf Wnt signaling pathway inhibitor 1): ExTRI2, GOA; PMID 18297060
- EOMES (eomesodermin): ExTRI2 (2 up, 0 down); PMID 26205879, 22402664
- ETV2 (ETS variant transcription factor 2): ExTRI2 (3 up, 0 down); PMID 25694434
- FGFR1 (fibroblast growth factor receptor 1): ExTRI2; PMID 9739106
- GATA4 (GATA binding protein 4): ExTRI2 (2 up, 0 down); PMID 26205879, 31821703
- GSC (goosecoid homeobox): ExTRI2; PMID 26205879
- GSK3B (glycogen synthase kinase 3 beta): ExTRI2; PMID 37271034
- HAND2 (heart and neural crest derivatives expressed 2): ExTRI2; PMID 31821703
- MEF2C (myocyte enhancer factor 2C): ExTRI2; PMID 31821703
- MEIS1 (Meis homeobox 1): ExTRI2; PMID 22665933
- MEIS2 (Meis homeobox 2): ExTRI2; PMID 22665933
- MIXL1 (Mix paired-like homeobox): ExTRI2 (2 up, 0 down); PMID 26205879, 30389344
- MSX2 (msh homeobox 2): ExTRI2; PMID 27435625
- NOTCH1 (notch receptor 1): ExTRI2; PMID 9739106
- NOTCH2 (notch receptor 2): ExTRI2; PMID 9739106
- PDGFRA (platelet derived growth factor receptor alpha): ExTRI2; PMID 31590918, 25187301
- PECAM1 (platelet and endothelial cell adhesion molecule 1): ExTRI2; PMID 30389344
- PRICKLE1 (prickle planar cell polarity protein 1): ExTRI2; PMID 27185833
- RASGRP3 (RAS guanyl releasing protein 3): ExTRI2; PMID 27185833
- SNAI2 (snail family transcriptional repressor 2): ExTRI2; PMID 35414019
- TBX1 (T-box transcription factor 1): ExTRI2 (2 up, 0 down); PMID 25912687, 30389344
- TBX5 (T-box transcription factor 5): ExTRI2 (2 up, 0 down); PMID 25912687, 31821703
- VCAM1 (vascular cell adhesion molecule 1): ExTRI2; PMID 31590918
- WNT3 (Wnt family member 3): ExTRI2; PMID 26205879
- WNT5A (Wnt family member 5A): ExTRI2 (2 up, 0 down); PMID 26205879, 32550911
- WNT5B (Wnt family member 5B): ExTRI2; PMID 26205879

Repressed targets (6):
- HEY1 (hes related family bHLH transcription factor with YRPW motif 1): ExTRI2; PMID 37503032
- SNAI1 (snail family transcriptional repressor 1): ExTRI2 (1 up, 1 down); PMID 18593559, 24920580
- DLL4 (delta like canonical Notch ligand 4): ExTRI2; PMID 37503032
- MESP2 (mesoderm posterior bHLH transcription factor 2): ExTRI2 (1 up, 1 down); PMID 34679163, 35025872
- KDR (kinase insert domain receptor): ExTRI2 (1 up, 1 down); PMID 10393122, 30389344
- CDKN2A (cyclin dependent kinase inhibitor 2A): ExTRI2 (0 up, 3 down); PMID 34806916

Targets with no sign in the literature, given a positive sign by the database's default rules (4):
- ANPEP (alanyl aminopeptidase, membrane): ExTRI2; PMID 25187301
- ROR2 (ROR family WNT receptor 2): ExTRI2; PMID 25187301
- STRA6 (signaling receptor and transporter of retinol STRA6): ExTRI2; PMID 36635482
- TAL1 (TAL bHLH transcription factor 1, erythroid differentiation factor): ExTRI2; PMID 23642367
